CALML3 (calmodulin-like 3)
Signalling relations curated in SPIKE. Organism: Homo sapiens.

- Member of: CaM (family)
- Interacts with: IQCN (IP) [PMID 16189514]; MYO10 [PMID 18570893]